naratriptan
organism not stated, Comparative Toxicogenomics Database, MeSH C106783

Interactions in context:
- naratriptan binds to and results in increased activity of HTR1B protein (PMID 10427351, 9170336)
- naratriptan binds to and results in increased activity of HTR1D protein (PMID 10427351, 9170336)
